Organism: Homo sapiens
Location: Cell membrane; Multi-pass membrane protein
General function: Involved in G-protein coupled receptor protein signaling pathway
Specific function: Orphan receptor. Probably involved in the function of nociceptive neurons. May regulate nociceptor function and/or development, including the sensation or modulation of pain. Potently activated by enkephalins including BAM22 (bovine adrenal medulla peptide 22) and BAM (8-22). BAM22 is the most potent compound and evoked a large and dose-dependent release of intracellular calcium in stably transfected cells. G(alpha)q proteins are involved in the calcium-signaling pathway. Activated by the antimalarial drug, chloroquine. May mediate chloroquine- induced itch, in an histamine-independent manner
Domains: 7tm_1 (PF00001)

Associated metabolites
Calcium

Gene Ontology
Component: integral to membrane; intrinsic to membrane; cell part; membrane part
Process: signaling; signaling pathway; cell surface receptor linked signaling pathway; g-protein coupled receptor protein signaling pathway

References
PMID 15489334, PMID 16554811, PMID 12044878, PMID 11551509, PMID 11850634, PMID 20004959

Protein: Mas-related G-protein coupled receptor member X1 (gene MRGPRX1, UniProt Q96LB2, HMDBP07816, locus 11p15.1|11); also called Sensory neuron-specific G-protein coupled receptor 3/4